iY75_1357: Intracellular demand
Organism: Escherichia coli str. K-12 substr. W3110
7 reactions.

Boundary reactions, cytosol, leaves the system: P-Cresol; 5'-deoxyribose; Aminoacetaldehyde; S-Adenosyl-4-methylthio-2-oxobutanoate; (2R,4S)-2-methyl-2,3,3,4-tetrahydroxytetrahydrofuran; Oxamate.
Boundary reactions, periplasm, leaves the system: 2 3 2'3' Tetrakis beta hydroxymyristoyl D glucosaminyl 1 6 beta D glucosamine 1 4' bisphosphate.